Automatic matches of the figure's words to Homo sapiens gene names (unchecked): CDH1, KEAP1, EGFR, NLRP3

Caption: The multi-pathway mechanisms of luteolin in inhibiting colorectal cancer. (The anti-cancer effects of luteolin are achieved through three major pathways: (1) Inhibition of cell proliferation and induction of apoptosis—downregulating Cyclin D1/CDK4, activating Caspase-3/9, and modulating the PI3K/Akt pathway; (2) suppression of cell migration and invasion—inhibiting MMPs, regulating EMT-related proteins (E-cadherin, N-cadherin, Vimentin), and interfering with the Wnt/β-catenin pathway; (3) antioxidant and anti-inflammatory effects—reducing ROS levels, enhancing antioxidant enzyme activities (SOD, CAT), and modulating the NF-κB signaling pathway to create an environment unfavorable for tumor progression)
Paper: Luteolin in Inflammatory Bowel Disease and Colorectal Cancer: A Disease Continuum Perspective. Fang Liu, et al. Curr Issues Mol Biol. 2025 Feb;47(2). PMC11853781, F4
Pathway figure: Multi-pathway mechanisms of luteolin in inhibiting colorectal cancer
